bis(monoacylglyceryl)phosphate
Mus musculus, Comparative Toxicogenomics Database, MeSH C012786

Effects on cell and tissue processes:
- [[Dietary Fats co-treated with bisphenol AF] affects lipid metabolic process] which results in decreased abundance of bis(monoacylglyceryl)phosphate, in Liver (PMID 36632902)
- [[Dietary Fats co-treated with bisphenol F] affects lipid metabolic process] which results in decreased abundance of bis(monoacylglyceryl)phosphate, in Liver (PMID 36632902)
- [diisononyl phthalate affects regulation of phospholipid metabolic process] which affects the abundance of bis(monoacylglyceryl)phosphate, in Liver, Plasma (PMID 33223173)
